Pathway figure: Other media for activating STING
Paper: The cGAS-STING pathway: a therapeutic target in diabetes and its complications. Wenjie He, et al. Burns Trauma. 2024;12(NA). PMC10838060, F4
Text mining of the figure suggests these Homo sapiens genes: PRKDC, CGAS, IFI16, TRAF6, TBK1, IRF3, VV

Caption: Other media for activating STING. (a) IFI16 and IFI204 are also involved in the cGAS-STING signaling pathway, which enhances the ability of cGAS to bind DNA and is required for STING activation as a means to enhance IRF3 and NF-κB activation. In turn, there is also negative feedback regulation between IFI16 and cGAS-STING, i.e., excess product IFN promotes ubiquitinated degradation of IFI16 by the proteasome. Finally, IFI16 also promotes the activation of p53 and p-RB, which leads to the production of SASP, resulting in cellular senescence. (b) As a mediator of DSB repair, DNA-PK activates STING but inhibits cGAS, resulting in DNA-PK-STING-IRF3 activation. cGAS cyclic GMP-AMP synthase, cGAMP 2′3′cyclic GMP–AMP, STING stimulator of interferon genes, TBK1 TANK-binding kinase 1, IRF3 interferon regulatory factor 3, IFI16 interferon-inducible 16, IFI204 interferon gamma induction 204, Ub ubiquitination, p53 tumor protein P53, pRB phosphorylated retinoblastoma, SASP senescence-associated secretory phenotype, TRAF TNF receptor-associated factor, DSB DNA double-strand breaks, DNA-PKcs DNA-dependent protein kinase
